# PFDN2
Type: protein
Organism: Homo sapiens
Identifier: Q9UHV9
Protein name: Prefoldin subunit 2

Targets:
- PFDN2 is a component of Prefoldin co-chaperone (complex). PMID 32699605
- PFDN2 is a component of URI1 prefoldin co-chaperone (complex). PMID 30484151